Relations of Homo sapiens MTM1 in Comparative Toxicogenomics Database, through Pathway Commons
Gene-to-gene relations here were derived automatically, often by joining two papers through a shared chemical. They need not mean that one gene acts on the other.

MTM1 has its expression controlled by NOG [PMID 27188386].
MTM1 has its state changed by AQP7 [PMID 11972053, 32406909]; AQP9 [PMID 11972053, 19341753, 32406909]; AS3MT [PMID 28537708, 32406909]; CTSL [PMID 23968587, 32406909]; GSTO1 [PMID 16930657, 32406909]; PNP [PMID 12928150, 19248796, 32406909]; SLCO1B1 [PMID 16479312, 32406909].
MTM1 is affected by (-)-epigallocatechin 3-gallate [PMID 22079256]; 2,2',4,4'-Tetrabromodiphenyl ether [PMID 31675489]; 2,4,6-tribromophenol [PMID 31675489]; 2,4-dibromophenyl 2,4,6-tribromophenyl ether [PMID 31675489]; 2-palmitoylglycerol [PMID 37199045]; FR900359 [PMID 37730182]; Lactic Acid [PMID 30851411]; Manganese [PMID 17175027]; Resveratrol [PMID 23557933]; Vitamin E [PMID 19244175]; aflatoxin B1 [PMID 27153756]; arsenite(3-) [PMID 32406909]; benzo[a]pyrene [PMID 27901495]; caffeine [PMID 35688186]; chromium(6+) [PMID 30690063]; cyclosporin A [PMID 20106945]; decabromodiphenyl ether [PMID 31675489]; dicrotophos [PMID 28302478]; dorsomorphin [PMID 27188386]; manganese(II) chloride [PMID 17175027]; methotrexate [PMID 17400583]; methylmercury chloride [PMID 28001369]; potassium chromate [PMID 22079256, 22714537]; sunitinib [PMID 31533062]; trichostatin A [PMID 26272509].
MTM1 is affected by valproic acid [PMID 29154799]; vorinostat [PMID 27188386].
MTM1 is in a complex with G3BP1.